LAA1-LAA2 Scer
GO-CAM causal activity model. Organism: Saccharomyces cerevisiae S288C.

Steps, upstream to downstream:
1. activity of LAA1 [mutant phenotype: PMID 30523155]
   is causally upstream of or within clathrin-coated vesicle cargo loading, AP-1-mediated [mutant phenotype: PMID 30523155]
2. activity of LAA2 [mutant phenotype: PMID 30523155]
   is causally upstream of or within clathrin-coated vesicle cargo loading, AP-1-mediated [mutant phenotype: PMID 30523155]
3. activity of LAA2 [mutant phenotype: PMID 30523155]
   is causally upstream of or within step 4 (protein-containing complex localization) [mutant phenotype: PMID 30523155]
4. protein-containing complex localization
   transports or maintains localisation of: Adaptor complex AP-1 [PMID  30523155]

Gene products: LAA1, LAA2